Caption: Discovery and development of the complement inhibitor eculizumab for the treatment of paroxysmal nocturnal hemoglobinuria. Schematic diagram of the complement cascade. The 3 primary routes for activation of complement are the lectin pathway (LP), the classical pathway (CP), and the alternative pathway (AP). The LP and CP are activated when specific triggers are recognized by host pattern-recognition receptors. The AP is constitutively active. Initial activation through the LP or CP generates a shared C3 convertase (C4b·C2a). In the AP, C3b pairs with factor B (FB) to form the AP proconvertase (C3b·B), which is processed by factor D (FD) to form the AP C3 convertase (C3b·Bb·P). Both types of C3 convertases cleave C3 to generate C3a and C3b. C3a is a weak anaphylatoxin, a substance that promotes an inflammatory response. Nascent C3b binds covalently to cell surface proteins, forming the nidus of the C3 convertase. C3b that binds to the surface of a healthy host cell is quickly inactivated; C3b that attaches to the surface of a pathogen or altered host cell triggers a rapid amplification loop to generate more C3b, resulting in opsonization. C3b also complexes with the C3 convertases to form the C5 convertases (C4b·C2a·C3b and C3b·Bb·C3b·P). In the terminal complement cascade, C5 convertases cleave C5 into C5a (a strong anaphylatoxin) and C5b. C5b combines with C6-9 to form the membrane attack complex (MAC), also referred to as the terminal complement complex. Regulatory factors act at various stages of the cascade to control complement activation via their decay accelerating activity and/or cofactor activity. MASPs, mannose-binding lectin-associated serine proteases; MBL, mannose-binding lectin; PAMPs, pathogen-associated molecular patterns.
Paper: Complement-driven anemia: more than just paroxysmal nocturnal hemoglobinuria. Samuel A. Merrill, et al. Hematology Am Soc Hematol Educ Program. 2018 Nov 30;2018(1):371-376. PMC6245985, F1
Pathway figure: Discovery and development of the complement inhibitor eculizumab for the treatment of paroxysmal nocturnal hemoglobinuria
